5-aminobenzene-1,3-diol (cpd47097) in ModelSEED biochemistry

formula C6H7NO2, charge 0, mass 125.127; SMILES Nc1cc(O)cc(O)c1; InChIKey PDCMTKJRBAZZHL-UHFFFAOYSA-N

MetaCyc CPD-25901

Formed in:
- NADH + O2 + 2 H+ + AHBA => H2O + NAD + CO2 + 5-aminobenzene-1,3-diol (rxn59528)
Consumed in:
- NADPH + O2 + H+ + 5-aminobenzene-1,3-diol => H2O + NADP + 6-aminobenzene-1,2,4-triol (rxn57887)